Reaction: Diglyceride (MNXM162267) + Rtotalcoa c (MNXM4801) = CoA (MNXM727276) + Triglyceride (MNXM732997)
Not balanced or not checked.
Compounds:
- Diglyceride (MNXM162267; biggM:dag_cho)
- Rtotalcoa c (MNXM4801; biggM:Rtotalcoa), C22H31N7O17P3S*, charge -4, SMILES [*]C(=O)SCCNC(=O)CCNC(=O)[C@H](O)C(C)(C)COP(=O)([O-])OP(=O)([O-])OC[C@H]1O[C@@H](N2C=NC3=C2N=CN=C3N)[C@H](O)[C@@H]1OP(=O)([O-])[O-]
- CoA (MNXM727276; chebi:57287), C21H32N7O16P3S, charge -4, SMILES CC(C)(COP(=O)([O-])OP(=O)([O-])OC[C@H]1O[C@@H](N2C=NC3=C2N=CN=C3N)[C@H](O)[C@@H]1OP(=O)([O-])[O-])[C@@H](O)C(=O)NCCC(=O)NCCS
- Triglyceride (MNXM732997; biggM:tag_cho), C6H5O6*3, charge 0, SMILES [*]C(=O)OCC(COC([*])=O)OC([*])=O

The same reaction in each source database:
- BiGG: Coenzyme A + Triglyceride = Rtotal3coa c + Diglyceride

Names: Diacylglycerol acyltransferase

Source identifiers: BiGG DGAT_cho
MetaNetX MNXR138214
